ATP6V1G1 (ATPase, H+ transporting, lysosomal 13kDa, V1 subunit G1)
Signalling relations curated in SPIKE. Organism: Homo sapiens.

- Interacts with: ATP6V1E1 (IP) [PMID 14667819, 16169070]; AP2B1 (IP) [PMID 16189514]